cyanidin 3-O-[2-O-(2-O-(sinapoyl)-bata-D-xylopyranosyl) 6-O-(4-O-(beta-D-glucopyranosyl)-p-coumaroyl-bata-D-glucopyranoside] 5-O-[6-O-(malonyl) bata-D-glucopyranoside] (cpd29012) in ModelSEED biochemistry

formula C61H65O34, charge -1, mass 1344.18; SMILES COc1cc(C=CC(=O)O[C@H]2[C@H](O[C@H]3[C@H](Oc4cc5c(O[C@@H]6O[C@H](COC(=O)CC(=O)[O-])[C@@H](O)[C@H](O)[C@H]6O)cc([O-])cc5[o+]c4-c4ccc(O)c(O)c4)O[C@H](COC(=O)/C=C/c4ccc(O[C@@H]5O[C@H](CO)[C@@H](O)[C@H](O)[C@H]5O)cc4)[C@@H](O)[C@@H]3O)OC[C@@H](O)[C@@H]2O)cc(OC)c1O; InChIKey QRNIDVBVORPNBX-YYZQHOFDSA-M

Synonyms: 5-{[6-O-(carboxylatoacetyl)-beta-D-glucopyranosyl]oxy}-2-(3,4-dihydroxyphenyl)-7-oxidochromenium-3-yl 6-O-{(2E)-3-[4-(beta-D-glucopyranosyloxy)phenyl]prop-2-enoyl}-2-O-{2-O-[(2E)-3-(4-hydroxy-3,5-dimethoxyphenyl)prop-2-enoyl]-beta-D-xylopyranosyl}-beta-D-glucopyranoside; Arabidopsis anthocyanin A11(1-); anthocyanin A11; arabidopsis anthocyanin A11; cyanidin 3-O-[2"-O-(2"'-O-(sinapoyl) xylosyl) 6"-O-(p-O-(glucosyl)-p-coumaroyl) glucoside] 5-O-[6""-O-(malonyl) glucoside; cyanidin 3-O-[2''-O-(6'''-O-(sinapoyl)xylosyl) 6''-O-(p-O-(glucosyl)-p-coumaroyl) glucoside]-5-O-(6''''-O-malonyl)glucoside; cyanidin 3-O-[2-O-(2-O-(sinapoyl)-beta-D-xylopyranosyl)-6-O-(4-O-(beta-D-glucopyranosyl)-p-coumaroyl)-beta-D-glucopyranoside]-5-O-[6-O-(malonyl)-beta-D-glucopyranoside]; cyanidin 3-O-[6-O-(4-O-beta-D-glucopyranosyl-p-coumaroyl)-2-O-(2-O-sinapoyl-beta-D-xylopyranosyl)-beta-D-glucopyranosyl]-5-O-(6-O-malonyl-beta-D-glucopyranoside)(1-)

MetaCyc CPD-16540, CPDQT-373; ChEBI 72649

Formed in:
- 1-O-Sinapoyl-beta-D-glucose + cyanidin 3-O-[6-O-(4-O-beta-D-glucosyl-p-coumaroyl)-2-O-(beta-D-xylosyl)-beta-D-glucosyl]-5-O-(6-O-malonyl-beta-D-glucoside) <=> D-Glucose + cyanidin 3-O-[2-O-(2-O-(sinapoyl)-bata-D-xylopyranosyl) 6-O-(4-O-(beta-D-glucopyranosyl)-p-coumaroyl-bata-D-glucopyranoside] 5-O-[6-O-(malonyl) bata-D-glucopyranoside] (rxn42245, EC 2.3.1.al)
- 1-O-Sinapoyl-beta-D-glucose + arabidopsis anthocyanin A9 => H+ + Sinapate + cyanidin 3-O-[2-O-(2-O-(sinapoyl)-bata-D-xylopyranosyl) 6-O-(4-O-(beta-D-glucopyranosyl)-p-coumaroyl-bata-D-glucopyranoside] 5-O-[6-O-(malonyl) bata-D-glucopyranoside] (rxn46332)